Curated chemical-gene interactions, Comparative Toxicogenomics Database
Organism: Homo sapiens

Interactions in context:
- Arginine inhibits the reaction [the compound inhibits the reaction [arsenite results in increased expression of ACTA2 protein]] (PMID 38703806)
- the compound inhibits the reaction [arsenite results in increased expression of ACTA2 protein] (PMID 38703806)
- Arginine inhibits the reaction [the compound inhibits the reaction [arsenite results in increased expression of COL1A1 protein]] (PMID 38703806)
- the compound inhibits the reaction [arsenite results in increased expression of COL1A1 protein] (PMID 38703806)
- Arginine inhibits the reaction [the compound inhibits the reaction [arsenite results in increased expression of COL3A1 protein]] (PMID 38703806)
- the compound inhibits the reaction [arsenite results in increased expression of COL3A1 protein] (PMID 38703806)
- Arginine inhibits the reaction [the compound inhibits the reaction [arsenite results in increased expression of VIM protein]] (PMID 38703806)
- the compound inhibits the reaction [arsenite results in increased expression of VIM protein] (PMID 38703806)

Effects on cell and tissue processes:
- the compound inhibits the reaction [[arsenite affects amino acid metabolic process] which results in increased abundance of Arginine], in Fetus, Lung, Cell Line (PMID 38703806)
- Arginine inhibits the reaction [the compound inhibits the reaction [arsenite results in increased myofibroblast contraction]], in Fetus, Lung, Cell Line (PMID 38703806)
- the compound inhibits the reaction [arsenite results in increased myofibroblast contraction], in Fetus, Lung, Cell Line (PMID 38703806)
- the compound inhibits the reaction [[Ammonium Chloride affects urea metabolic process] which results in increased secretion of Urea], in Hepatocytes, Cells, Cultured, Extracellular Fluid (PMID 32017919)

Compound: H3B-120 (MeSH C000718013)
